BCHE-TF complex
Homo sapiens, CORUM

Butyrylcholinesterase (BChE), an enzyme existing mainly as a glycosylated soluble tetramer, plays an important role in the metabolism of many drugs. Binding studies revealed that BChE interacts with a number of proteins in the human serum. Pull-down studies showed that probably all detected keratin and the immune system proteins bind non-specifically, while proteins, i.e., ApoA-I, clusterin, vitronectin, and serum albumin, seem to bind more specifically to BChE protein.

Functions: cholinesterase activity
Drugs: Tacrine was withdrawn from the market in 2013 due to its hepatotoxicity (PMID: 31311169).
Cell line: human blood serum
Purification: coimmunoprecipitation; mass spectrometry studies of complexes; pull down; western blot
Reference: PMID 34639003

Subunits (2):
- TF (transferrin): Serotransferrin
- BCHE (butyrylcholinesterase): Cholinesterase
